Contributions of Fd and FNR to photosynthetic electron transport in (a) the  mesophyll cell chloroplasts and (b) the bundle sheath cell chloroplasts of  maize
The End of the Line: Can Ferredoxin and Ferredoxin NADP(H) Oxidoreductase Determine the Fate of Photosynthetic Electrons?. Tatjana Goss, et al. Curr Protein Pept Sci. 2014 Jun;15(4):385-393. PMC4030315, F2

Contributions of Fd and FNR to photosynthetic electron transport in (a) the mesophyll cell chloroplasts and (b) the bundle sheath cell chloroplasts of maize. Protein structures shown where known, or grey boxes where not. Electron transfer reactions shown as labeled pink arrows. In the linear photosynthetic electron transport chain, water is split at photosystem II (PSII), releasing electrons that are accepted by plastoquinone (PQ) (1), which transfers them to the cytochrome b6f complex (Cytb6f) (2). Plastocyanin (PC) carries these electrons through the thylakoid lumen to photosystem I (PSI) (3), where they are donated to ferredoxin (Fd). Fd can donate these electrons to multiple enzymes, including Fd:NADP(H) oxidoreductase (FNR) (4), which then photoreduces NADP+. In addition to this linear electron flow (LEF), Fd may return electrons to the membrane via either PGRL1 (the antimycin A sensitive pathway) or the NAD(P)H complex (NDH) dependent pathway (5). Both linear and cyclic electron flow generate the pH gradient necessary for ATP synthesis, but only the linear path results in release of electrons into stromal metabolism. Maize bundle sheath cells have very high rates of cyclic electron flow. This is facilitated by the presence of very little active PSII, a Fd iso-protein (FdII) specific for the cyclic pathway, and elevated amounts of the NDH complex. Moreover, only two FNR iso-proteins, FNR1 and FNR2, are present, and these are tightly bound to the membrane by the thylakoid rhodanase like protein (TROL) and also associated with Cytb6f, although their precise role in cyclic electron flow remains to be established. By contrast, the mesophyll cells have abundant, active PSII and relatively low amounts of the NDH complex. In combination with the specific Fd iso-protein, Fd1, this facilitates LEF. In the mesophyll three FNR proteins are present, FNR1, FNR2 and FNR3. All of FNR3 and a large proportion of FNR2 is soluble, and presumably involved in linear NADP+ photoreduction.
